Organism: Homo sapiens

Regulation collected from pathway and interaction resources:
1. PAX6 (Paired box protein Pax-6) activates [this gene product] [SPIKE; PMID 12223410]
2. NKX2-5 (Homeobox protein Nkx-2.5) induces transcription of [this gene product] [ARACNe-GTEx, ExTRI, GEREDB, SIGNOR, TRRUST, DoRothEA confidence D; PMID 15095414, 15653675, 19586889]
3. NR2F2 (COUP transcription factor 2) induces transcription of [this gene product] [Pavlidis2021; PMID 23725765]
4. Binding partners, no direction known: NKX2-5 [HINT, HPRD, IntAct, Lit-BM-17, SPIKE; PMID 11431700, 26926761, 12845333, 17145710]

Intercellular roles and location: intracellular

Target: TBX5
Identifier: Q99593
Protein name: T-box transcription factor TBX5